Kinetic measurements of one enzymatic reaction
Bacillus subtilis: inositol 2-dehydrogenase (EC 1.1.1.18), iolG (P26935). Source: Probing the promiscuous active site of myo-inositol dehydrogenase using synthetic substrates, homology modeling, and active site modification (PMID 17539607).
  - forward direction; rate law Michaelis-Menten; recombinant; pH 9, 25 °C; Km(o-Methylbenzyl-myo-inositol) 0.0095 ± 0.001 M, Vmax 1.167e-05 ± 1.667e-06 mol s^-1 g^-1, concentration(NAD+) 0.0005 M

Reaction: NAD+ + o-Methylbenzyl-myo-inositol <-> Unknown + NADH + H+ (SABIO-RK)